6-gingerol biosynthesis

Source: MetaCyc pathway diagram

Identifier: PWY-6835

Processes:
1. 1-(3,4-dihydroxyphenyl)-5-hydroxy-3-decanone + SAM => SAH + H+ + 6-gingerol
   catalysed by: gingerol synthase
